NrtR regulon
Mycobacterium tuberculosis H37Rv, RegPrecise 3

Biological process: NAD biosynthesis
Effector: Adenosine diphosphate ribose
Regulator family: NrtR
Regulator locus tag: Rv1593c
Regulog: NrtR - Mycobacteriaceae
Regulator type: Transcription factor
Regulation mode: repressor
Size: 4 genes in 2 operons
Method: comparative genomics reconstruction; positions are relative to the first gene's start codon

Regulated operons:
Operon nadA-nadB-nadC
  Site: GTTTTCGATTATAAGTCGAAAAC at -48 (score 7.6)
  nadA (Rv1594): Quinolinate synthetase (EC 4.1.99.-)
  nadB (Rv1595): L-aspartate oxidase (EC 1.4.3.16)
  nadC (Rv1596): Quinolinate phosphoribosyltransferase [decarboxylating] (EC 2.4.2.19)
Operon nrtR
  Site: GTTTTCGACTTATAATCGAAAAC at -23 (score 7.6)
  nrtR (Rv1593c): Nudix-related transcriptional regulator NrtR
